Organism: Homo sapiens
Source: PhosphoSitePlus regulatory sites

Modified sites with a known effect (4):
- S960 phosphorylation: KKRVRRSsFLNAKKL | function: activity, induced | process: cell adhesion, altered | note: Rap1 activation | PMID 18796635
- S1244 phosphorylation: ASLDAADsGRGSWTS | function: protein degradation; molecular association, regulation; ubiquitination; enzymatic activity, inhibited | process: carcinogenesis, induced; cell motility, induced | protein binding: BTRC (induced) | note: inhibits Rap1 activity | PMID 24290981
- S1248 phosphorylation: AADSGRGsWTSCSSG | function: protein degradation; molecular association, regulation; ubiquitination; enzymatic activity, inhibited | process: carcinogenesis, induced; cell motility, induced | protein binding: BTRC (induced) | note: inhibits Rap1 activity | PMID 24290981
- S1254 phosphorylation: GSWTSCSsGSHDNIQ | function: phosphorylation | note: Phosphorylation at S1254 promotes CK1-alpha dependent phosphorylation at S1244 and S1248 | PMID 24290981

Protein: RAPGEF2 (Rap guanine nucleotide exchange factor 2)
Protein type: GEF; GEF, Ras; Motility/polarity/chemotaxis
UniProt: Q9Y4G8
